Text mining of the figure suggests these Homo sapiens genes: RHO, TRAF6, TRAF4, GRB2, MTOR
Text mining of the figure suggests these Mus musculus genes: Smad7, Smad2, Smad3, Smad4, Rho, Traf6, Traf4, Grb2, ras, Mtor

Caption: TGF-β signaling pathway TGF-β transduces signaling through SMAD or non-SMAD signaling pathways. Actived TGF-β binds to TGF-β ligand, Once TGF-β binds to TβRII, TβRI is recruited, phosphorylated and activated to phosphorylate the downstream mediators-SMAD2 and SMAD3; then SMAD4 binds to activated SMAD2 and SMAD3 to form heterotrimeric transcriptional complexes that translocate and relay this signaling into the nucleus to further regulate transcription. This is called canonical TGF-β/SMAD signaling pathway (right). The non-SMAD-dependent activation of the TGF-β pathway involves signaling via RHO GTPases, P38, JNK, ERK or MEKK, and PI3K-AKT (left). Abbreviations: P, phosphorylation; TβR, transforming growth factor (TGF)-β receptor; ROCK, RHO-associated coiled-coil containing protein kinase; LIMK, LIM kinase; TRAF, TNF receptor-associated factor; TAK1, TGF-β-activated kinase-1. JNK, c-Jun N-terminal kinase; SHC, SRC homology 2 domain-containing transforming protein; GRB2, growth factor receptor-bound protein 2; SOS, son of sevenless; MEK, mitogen-activated protein kinase; ERK, extracellular signal-regulated kinase; PI3K, phosphatidylinositol-4,5-bisphosphate; mTOR, mechanistic target of rapamycin.
Paper: TGF-β Signaling and Resistance to Cancer Therapy. Maoduo Zhang, et al. Front Cell Dev Biol. 2021;9:786728. PMC8669610, F1
Pathway figure: TGFB Signaling and Resistance to Cancer Therapy
